A biochemical reaction

## Equation
4'-Demethyldeoxypodophyllotoxin + [Reduced NADPH---hemoprotein reductase] + Oxygen <=> 4'-Demethylepipodophyllotoxin + [Oxidized NADPH---hemoprotein reductase] + H2O

## Compounds
H2O (C00001, H2O)
Oxygen (C00007, O2)
[Reduced NADPH---hemoprotein reductase] (C03024)
[Oxidized NADPH---hemoprotein reductase] (C03161)
4'-Demethyldeoxypodophyllotoxin (C10552, C21H20O7)
4'-Demethylepipodophyllotoxin (C21185, C21H20O8)

## Substrate-product pairs
4'-Demethyldeoxypodophyllotoxin / 4'-Demethylepipodophyllotoxin (RC01552)

Name of this reaction: (-)-deoxypodophyllotoxin,[reduced NADPH---hemoprotein reductase]:oxygen oxidoreductase (4-hydroxylating)
KEGG reaction R11212

## Enzymes
(-)-4'-demethyl-deoxypodophyllotoxin 4-hydroxylase (EC 1.14.14.132)

## Cross-references
RHEA: 49035
